Succinate dehydrogenase, inhibited
Key event 2118, AOP-Wiki

Level of organisation: Molecular
Cell type: hepatocyte
Organ: liver parenchyma
Component: process succinate dehydrogenase activity (GO:0000104), action decreased
Component: process FAD metabolic process (GO:0046443), object succinate dehydrogenase complex (GO:0045281), action decreased
Component: process succinate metabolic process (GO:0006105), object succinate dehydrogenase complex (GO:0045281), action decreased
Downstream events: Superoxide generation, increased; Succinate Accumulation; Decrease, Coupling of oxidative phosphorylation; Increase, Mitochondrial dysfunction
Taxa (evidence): rat (high)
Life stages: Adult (high)
Sex: Male (high)

Part of:
- Succinate dehydrogenase inhibition leading to increased insulin resistance through reduction in circulating thyroxine (AOP 457, as molecular initiating event)
- Succinate dehydrogenase inactivation leads to cancer by promoting EMT (AOP 474, as molecular initiating event)
- Succinate dehydrogenase (SDH) inhibition leads to oxidative stress (AOP 534, as molecular initiating event)
- Succinate dehydrogenase inactivation leads to cancer through hypoxic-like mechanisms (AOP 546, as molecular initiating event)
- Inhibition of the mitochondrial complex II of nigro-striatal neurons leads to parkinsonian motor deficits (AOP 588, as molecular initiating event)

How it works:
Eukaryotic succinate dehydrogenase (SDH, EC1.3.5.1 (Brenda, IntEnz)) is an enzyme complex comprising four polypeptide chains (SDHA - SDHD) with associated FAD, Fe-S and haem prosthetic groups that catalyses the reversible oxidation (dehydrogenation) of succinate to fumarate with concomitant reduction of ubiquinone to ubiquinol, serving to channel reducing equivalents from succinate, a tricarboxylic acid (TCA) cycle intermediate, to ubiquinol, an intermediate of the mitochondrial electron transfer chain (Du et al, 2023).
The overall reaction:
succinate + ubiquinone = fumarate + ubiquinol
comprises two, reversible half-reactions:
(1) succinate + FAD = fumarate + FADH2
and:
(2) FADH2 + ubiquinone = FAD + ubiquinol
each of which is catalysed at a different active site.
The active site of reaction 1 is in the hydrophilic protein SDHA that contains the covalently bound FAD group, and protudes from the inner mitochondrial membrane (IMM) into the mitochondrial matrix, making it available to exchange succinate and fumarate within the TCA cycle. The active site of reaction 2 is in a more hydrophobic region comprising transmembrane domains of proteins SDHC and SCHD that insert complex II into the IMM (Du et al, 2023), making it available to ubiquinol and ubiquinone shuttling within the IMM.
The presence of two distinct and different active sites enables SDH inibition to be effected in at least two ways: by inhibition of either active site, with potentially different biochemical and physiological consequences, and by inhibitors with differing characteristics.
Inhibition of SDH can result in reduction of mitochondrial electron transport, and subsequent inhibition of oxidative phosphorylation (e.g. Chen et al, 2021), and also generation of superoxide in the mitochondria, leading to with subsequently deleterious effects such as initiation of apoptosis or necrosis (Murphy et al, 2009).

How it is measured or detected:
Succinate dehydrogenase activity is generally measured by the spectrophotometric detection of colour change in the presence of an electron acceptor, with succinate (succinic acid) as substrate. Alteration in rate of colour change in the presence of a putative inhibitor determining the strength of that inhibition. The fact that the overall reaction is comprised of two consecutive sub-reactions enables the rate of each sub-reaction - and their inhibition - to be measured separately by appropriate choice of electron acceptor in the presence of succinate as a substrate (e.g. Miyadera et al, 2003). Activities are frequently measured in isolated mitochondria, in order to reduce interference by extra-cytosolic enaymes and intermediates; mitochondria can be sonicated to obviate rate limitation by mitochondrial upake of succinate (e.g. Guo et al, 2016).
SDH activity
Succinate dehydrogenase (SDH) activity corresponds to reaction (1), above. It can be measured by use of the water-soluble dye 2-(4,5-dimethyl-2-thiazolyl)-3,5-diphenyl-2H-tetrazolium bromide (MTT) in the presence of the intermediate electron carrier phenazine methosulfate (PMS), to intercept electrons before their transport to ubiquinone, and convey them to MTT, which changes colour following its reduction.
SQR activity
Succinate quinone reductase (SQR) activity corresponds to the overall reaction (i.e. 1 and 2), above. It can be measured by reduction of 2,6-dichlorophenolindophenol (DCPIP) in the presence of the 2,3-dimethoxy-6-methyl-1,4-benzoquinone (UQ2), which accepts electrons from the ubiquinone reduction site and transfers them to DCPIP, thus being a measure of the rate of the entire reaction catalysed by complex II.

Taxonomic applicability:
SDH inhibition by phthalate esters has been measured and quantified in mitochondria of hepatocytes of adult male CD rats (Melnick and Schiller, 1982; Melnick and Schiller, 1985). Inter-species differences in SDH structure may lead to different susceptibilities in different taxa.
SDH inhibition has been demonstrated by lonidamine, 3-nitroproprionic acid (3-NPA) and 2-thenoyltrifluoroacetone (TTFA) in DB-1, HepG2, HCT116 and HeLa cells, and by lonidamine in mitochondria isolated from adult mouse liver (Guo et al, 2016).

References:
Brenda, "Information on EC 1.3.5.1 - succinate dehydrogenase", https://www.brenda-enzymes.org/enzyme.php?ecno=1.3.5.1, accessed 28/04/2023.
Chen, L. et al (2021) "Citrus-derived DHCP inhibits mitochondrial complex II to enhance TRAIL sensitivity via ROS-induced DR5 upregulation", Journal of Biological Chemistry, Vol 296, 100515
Du, Z. et al (2023) "Structure of the human respiratory complex II", Proceedings of the National Academy of Sciences", Vol 120, e2216713120.
Guo, L. et al (2016) "Inhibition of Mitochondrial Complex II by the Anticancer Agent Lonidamine", Journal of Biological Chemistry, Vol 291. pp42-57.
IntEnz, "IntEnz Enzyme Nomenclature, EC 1.3.5.1", https://www.ebi.ac.uk/intenz/query?cmd=SearchID&id=1525&view=INTENZ, accessed 28/04/2023.
Melnick, R.L. and Schiller, C.M. (1982), "Mitochondrial toxicity of phthalate esters", Environmental Healh Perspectives, Vol 45, pp51-56.
Melnick, R.L. and Schiller, C.M. (1985), "Effect of phthalate esters on energy coupling and succinate oxidation in rat liver mitochondria", Toxicology, Vol 34, pp13-27.
Miyadera, H. et al (2003) "Atpenins, potent and specific inhibitors of mitochondrial complex II (succinateubiquinone oxidoreductase)", Proceedings of the National Academy of Sciences, Vol 100, pp473-477.
Murphy, M.P. (2009), "How mitochondria produce reactive oxygen species", Biochemical Journal, Vol 417, pp1-13.